MalR regulon
Shewanella amazonensis SB2B, RegPrecise 3

Biological process: Maltodextrin utilization
Effector: Maltose
Regulator family: LacI
Regulator locus tag: Sama_1655
Regulog: MalR - Shewanellaceae
Regulator type: Transcription factor
Regulation mode: repressor
Size: 10 genes in 5 operons
Method: comparative genomics reconstruction; positions are relative to the first gene's start codon

Regulated operons:
Operon malT-cga
  Site: GATGAATACGTATGTAAG at -268 (score 5.6)
  malT (Sama_1657): Predicted maltose transporter MalT
  cga (Sama_1656): Glucoamylase (EC 3.2.1.3)
Operon omp(Mal)-susA-amy2
  Sites: GCTGCATACGTATGCACA at -356 (score 6.1); TTTGAATACGTATGCACT at -206 (score 6.1)
  omp(Mal) (Sama_1661): Predicted maltose-specific TonB-dependent receptor
  susA (Sama_1660): Neopullulanase (EC 3.2.1.135)
  amy2 (Sama_1659): Alpha-amylase (EC 3.2.1.1)
Operon susB
  Site: GCTGAATACGTATGCAGC at -89 (score 6)
  susB (Sama_1108): Alpha-glucosidase (EC 3.2.1.20)
Operon omp(Mal)2-pulA
  Site: TGTGAATACGTATGCATA at -140 (score 6)
  omp(Mal)2 (Sama_0286): Predicted maltose-specific TonB-dependent receptor
  pulA (Sama_0287): Alpha-1,6-glucosidases, pullulanase-type
Operon malZ-glcP
  Sites: AGTGCATACGTATTCAAA at -317 (score 6.1); TGTGCATACGTATGCAGC at -167 (score 6.1)
  malZ (Sama_1662): Maltodextrin glucosidase (EC 3.2.1.20)
  glcP (Sama_1663): Predicted glucose transporter in maltodextrin utilization gene cluster
